Organisms with evidence: Glycine max, Arabidopsis thaliana, Avena sativa, Hordeum vulgare, Lupinus luteus, Oryza sativa, Secale cereale, Triticum aestivum, Triticum spelta, Vicia faba
Source: PlantCyc 17.0

Reaction steps:
1. phytate + H2O => D-myo-inositol (1,2,3,5,6) pentakisphosphate + phosphate (EC 3.1.3.62, 3.1.3.26)
   enzyme: 4-phytase [Lupinus luteus], gene not recorded; inhibited by Fe2+, Cu2+, molybdate, tungstate, Zn2+, phosphate, Fe3+, vanadate, fluoride; evidence: PMID 12405789, 12405788. Note: A phytase was purified from germinated 4-day-old Lupinus albus seedlings. This monomeric enzyme was shown to dephosphorylate phytate at position 4, thereby producing Ins(1,2,3,5,6)P5. Like many phytases, the enzyme displays substrate inhibition at phytate concentrations >8 mmol.L-1. The enzyme has a pH optimum of 5.0. The purified enzyme is stable over a 3.5-7.5 pH-range but is virtually inactive below pH 3.0 and above pH 8.0. Fe2+ and Fe3+ were shown to reduce phytase activity. This effect was attributed to a lowering of phytate concentrations due to appearance of an iron phytate precipitate. The enzyme is not a metalloenzyme.
   enzyme: 4-phytase [Vicia faba], gene not recorded; inhibited by Cu2+, Zn2+, Fe2+, Fe3+, fluoride (competitive); evidence: PMID 12405789, 11368582. Note: A phytase was purified from germinated 4-day-old Vicia faba bean seedlings. This monomeric enzyme was shown to dephosphorylate phytate at position 4, thereby producing Ins(1,2,3,5,6)P5. The enzyme displays substrate inhibition at phytate concentrations >5 mmol.L-1. Fe2+ and Fe3+ were shown to reduce phytase activity. This effect was attributed to a lowering of phytate concentrations due to appearance of an iron phytate precipitate.
   enzyme: 4-phytase [Triticum aestivum], gene not recorded; evidence: PMID 10879469. Note: A phytase (PHY1) was purified from wheat bran of Triticum aestivum [PMID 10879469]. This enzyme was shown to have a high affinity for phytate and a low sensitivity for inhibition by inorganic phosphate. The stability of PHY1 was assessed at 37?C: the activity after 24, 48 and 72 h was about 50, 25 and 10% of 0-h, respectively. Purified PHY1 was shown in vitro to lead to the conversion of phytate to myo-inositol via Ins(1,2,3,5,6)P5. From this compound, further degradation proceeds via two routes: the main route follows Ins(1,2,5,6)P4, Ins(1,2,6)P3 and Ins(1,2)P2, while the minor route follows Ins(1,2,3,6)P4, Ins(1,2,3)P3 and Ins(1,2)P2. An isozyme of PHY1 was characterized (PHY2) which was described to have the same characteristics as PHY1.
2. D-myo-inositol (1,2,3,5,6) pentakisphosphate + H2O => D-myo-inositol (1,2,3,6) tetrakisphosphate + phosphate
   no enzyme is linked to this step in the database
3. D-myo-inositol (1,2,3,6) tetrakisphosphate + H2O => D-myo-inositol (1,2,3) trisphosphate + phosphate
   no enzyme is linked to this step in the database
4. D-myo-inositol (1,2,3) trisphosphate + H2O => D-myo-inositol (1,2) bisphosphate + phosphate (EC 3.1.3.62)
   enzyme: phytase [Vigna radiata], gene not recorded. Note: This enzyme isolated from germinated Phaseolus aureus (Mung bean) cotyledons (but inactive in ungerminated seeds) has myo-inositol hexakisphosphate phosphohydrolase (phytase) activity. The purified enzyme was shown to dephosphorylate phytate by liberating the phosphate at position D-6 first, followed by those at position D-5 then D-4 or D-1 and, finally, D-3. The phosphate at position D-2 is stable showing that this enzyme does not lead to the degradation phytate all the way to myo-inositol but stops at Ins(2)P1 instead. The enzyme has a pH optimum of 7.5 with phytate. Sn-3-glycerophosphocholine was shown to have aregulatory role on the enzyme activity; it is promotive below 30 μM and inhibitory at higher concentrations (competitive inhibition with a Ki of 60 μM.
5. D-myo-inositol (1,2,3,6) tetrakisphosphate + H2O => D-myo-inositol (1,2,6) trisphosphate + phosphate
   no enzyme is linked to this step in the database
   follows step 2
6. phytate + H2O => D-myo-inositol (1,2,4,5,6)-pentakisphosphate + phosphate (EC 3.1.3.62, 3.1.3.8)
   enzyme: 3-phytase [Lupinus luteus], gene not recorded; inhibited by molybdate, fluoride, Cu2+, Fe2+, Zn2+, Fe3+, tungstate, vanadate, phosphate; evidence: PMID 12405789, 12405788. Note: A phytase was purified from germinated 4-day-old Lupinus albus seedlings. This monomeric enzyme was shown to dephosphorylate phytate at position 3, thereby producing Ins(1,2,4,5,6)P5. Like many phytases, the enzyme displays substrate inhibition at phytate concentrations >8 mmol.L-1. The enzyme has a pH optimum of 5.0. The purified enzyme is stable over a 3.5-7.5 pH-range but is virtually inactive below pH 3.0 and above pH 8.0. Fe2+ and Fe3+ were shown to reduce phytase activity. This effect was attributed to a lowering of phytate concentrations due to appearance of an iron phytate precipitate. The enzyme is not a metalloenzyme.
   enzyme: 3-phytase [Lupinus luteus], gene not recorded; inhibited by molybdate, fluoride, phosphate, tungstate, vanadate, Fe2+, Cu2+, Fe3+, Zn2+; evidence: PMID 12405789, 12405788. Note: A phytase was purified from germinated 4-day-old Lupinus albus seedlings. This monomeric enzyme was shown to dephosphorylate phytate at position 3, thereby producing Ins(1,2,4,5,6)P5. Like many phytases, the enzyme displays substrate inhibition at phytate concentrations >8 mmol.L-1. The enzyme has a pH optimum of 5.0. The purified enzyme is stable over a 3.5-7.5 pH-range but is virtually inactive below pH 3.0 and above pH 8.0. Fe2+ and Fe3+ were shown to reduce phytase activity. This effect was attributed to a lowering of phytate concentrations due to appearance of an iron phytate precipitate. The enzyme is not a metalloenzyme.
7. D-myo-inositol (1,2,4,5,6)-pentakisphosphate + H2O => D-myo-inositol (1,2,5,6) tetrakisphosphate + phosphate (EC 3.1.3.62)
   enzyme: phytase [Lupinus luteus], gene not recorded; evidence: PMID 12405789, 12405788. Note: A phytase was purified from germinated 4-day-old Lupinus albus seedlings. This monomeric enzyme was shown to dephosphorylate phytate at position 3, thereby producing Ins(1,2,4,5,6)P5. Like many phytases, the enzyme displays substrate inhibition at phytate concentrations >8 mmol.L-1. The enzyme has a pH optimum of 5.0. The purified enzyme is stable over a 3.5-7.5 pH-range but is virtually inactive below pH 3.0 and above pH 8.0. Fe2+ and Fe3+ were shown to reduce phytase activity. This effect was attributed to a lowering of phytate concentrations due to appearance of an iron phytate precipitate. The enzyme is not a metalloenzyme.
8. D-myo-inositol (1,2,3,5,6) pentakisphosphate + H2O => D-myo-inositol (1,2,5,6) tetrakisphosphate + phosphate (EC 3.1.3.62)
   enzyme: phytase [Lupinus luteus], gene not recorded; evidence: PMID 12405789, 12405788. Note: A phytase was purified from germinated 4-day-old Lupinus albus seedlings. This monomeric enzyme was shown to dephosphorylate phytate at position 4, thereby producing Ins(1,2,3,5,6)P5. Like many phytases, the enzyme displays substrate inhibition at phytate concentrations >8 mmol.L-1. The enzyme has a pH optimum of 5.0. The purified enzyme is stable over a 3.5-7.5 pH-range but is virtually inactive below pH 3.0 and above pH 8.0. Fe2+ and Fe3+ were shown to reduce phytase activity. This effect was attributed to a lowering of phytate concentrations due to appearance of an iron phytate precipitate. The enzyme is not a metalloenzyme.
   enzyme: phytase [Vicia faba], gene not recorded; evidence: PMID 12405789, 11368582. Note: A phytase was purified from germinated 4-day-old Vicia faba bean seedlings. This monomeric enzyme was shown to dephosphorylate phytate at position 4, thereby producing Ins(1,2,3,5,6)P5. The enzyme displays substrate inhibition at phytate concentrations >5 mmol.L-1. Fe2+ and Fe3+ were shown to reduce phytase activity. This effect was attributed to a lowering of phytate concentrations due to appearance of an iron phytate precipitate.
   enzyme: phytase [Triticum aestivum], gene not recorded; evidence: PMID 10879469. Note: A phytase (PHY1) was purified from wheat bran of Triticum aestivum [PMID 10879469]. This enzyme was shown to have a high affinity for phytate and a low sensitivity for inhibition by inorganic phosphate. The stability of PHY1 was assessed at 37?C: the activity after 24, 48 and 72 h was about 50, 25 and 10% of 0-h, respectively. Purified PHY1 was shown in vitro to lead to the conversion of phytate to myo-inositol via Ins(1,2,3,5,6)P5. From this compound, further degradation proceeds via two routes: the main route follows Ins(1,2,5,6)P4, Ins(1,2,6)P3 and Ins(1,2)P2, while the minor route follows Ins(1,2,3,6)P4, Ins(1,2,3)P3 and Ins(1,2)P2. An isozyme of PHY1 was characterized (PHY2) which was described to have the same characteristics as PHY1.
   follows step 1
9. D-myo-inositol (1,2,5,6) tetrakisphosphate + H2O => D-myo-inositol (1,2,6) trisphosphate + phosphate (EC 3.1.3.62)
   enzyme: phytase [Lupinus luteus], gene not recorded; evidence: PMID 12405789, 12405788. Note: A phytase was purified from germinated 4-day-old Lupinus albus seedlings. This monomeric enzyme was shown to dephosphorylate phytate at position 4, thereby producing Ins(1,2,3,5,6)P5. Like many phytases, the enzyme displays substrate inhibition at phytate concentrations >8 mmol.L-1. The enzyme has a pH optimum of 5.0. The purified enzyme is stable over a 3.5-7.5 pH-range but is virtually inactive below pH 3.0 and above pH 8.0. Fe2+ and Fe3+ were shown to reduce phytase activity. This effect was attributed to a lowering of phytate concentrations due to appearance of an iron phytate precipitate. The enzyme is not a metalloenzyme.
   enzyme: phytase [Lupinus luteus], gene not recorded; evidence: PMID 12405789, 12405788. Note: A phytase was purified from germinated 4-day-old Lupinus albus seedlings. This monomeric enzyme was shown to dephosphorylate phytate at position 3, thereby producing Ins(1,2,4,5,6)P5. Like many phytases, the enzyme displays substrate inhibition at phytate concentrations >8 mmol.L-1. The enzyme has a pH optimum of 5.0. The purified enzyme is stable over a 3.5-7.5 pH-range but is virtually inactive below pH 3.0 and above pH 8.0. Fe2+ and Fe3+ were shown to reduce phytase activity. This effect was attributed to a lowering of phytate concentrations due to appearance of an iron phytate precipitate. The enzyme is not a metalloenzyme.
   enzyme: phytase [Vicia faba], gene not recorded; evidence: PMID 12405789, 11368582. Note: A phytase was purified from germinated 4-day-old Vicia faba bean seedlings. This monomeric enzyme was shown to dephosphorylate phytate at position 4, thereby producing Ins(1,2,3,5,6)P5. The enzyme displays substrate inhibition at phytate concentrations >5 mmol.L-1. Fe2+ and Fe3+ were shown to reduce phytase activity. This effect was attributed to a lowering of phytate concentrations due to appearance of an iron phytate precipitate.
   enzyme: phytase [Triticum aestivum], gene not recorded; evidence: PMID 10879469. Note: A phytase (PHY1) was purified from wheat bran of Triticum aestivum [PMID 10879469]. This enzyme was shown to have a high affinity for phytate and a low sensitivity for inhibition by inorganic phosphate. The stability of PHY1 was assessed at 37?C: the activity after 24, 48 and 72 h was about 50, 25 and 10% of 0-h, respectively. Purified PHY1 was shown in vitro to lead to the conversion of phytate to myo-inositol via Ins(1,2,3,5,6)P5. From this compound, further degradation proceeds via two routes: the main route follows Ins(1,2,5,6)P4, Ins(1,2,6)P3 and Ins(1,2)P2, while the minor route follows Ins(1,2,3,6)P4, Ins(1,2,3)P3 and Ins(1,2)P2. An isozyme of PHY1 was characterized (PHY2) which was described to have the same characteristics as PHY1.
   follows step 7
10. D-myo-inositol (1,2,6) trisphosphate + H2O => D-myo-inositol (1,2) bisphosphate + phosphate (EC 3.1.3.62)
   enzyme: phytase [Lupinus luteus], gene not recorded; evidence: PMID 12405789, 12405788. Note: A phytase was purified from germinated 4-day-old Lupinus albus seedlings. This monomeric enzyme was shown to dephosphorylate phytate at position 4, thereby producing Ins(1,2,3,5,6)P5. Like many phytases, the enzyme displays substrate inhibition at phytate concentrations >8 mmol.L-1. The enzyme has a pH optimum of 5.0. The purified enzyme is stable over a 3.5-7.5 pH-range but is virtually inactive below pH 3.0 and above pH 8.0. Fe2+ and Fe3+ were shown to reduce phytase activity. This effect was attributed to a lowering of phytate concentrations due to appearance of an iron phytate precipitate. The enzyme is not a metalloenzyme.
   enzyme: phytase [Lupinus luteus], gene not recorded; evidence: PMID 12405789, 12405788. Note: A phytase was purified from germinated 4-day-old Lupinus albus seedlings. This monomeric enzyme was shown to dephosphorylate phytate at position 3, thereby producing Ins(1,2,4,5,6)P5. Like many phytases, the enzyme displays substrate inhibition at phytate concentrations >8 mmol.L-1. The enzyme has a pH optimum of 5.0. The purified enzyme is stable over a 3.5-7.5 pH-range but is virtually inactive below pH 3.0 and above pH 8.0. Fe2+ and Fe3+ were shown to reduce phytase activity. This effect was attributed to a lowering of phytate concentrations due to appearance of an iron phytate precipitate. The enzyme is not a metalloenzyme.
   enzyme: phytase [Vicia faba], gene not recorded; evidence: PMID 12405789, 11368582. Note: A phytase was purified from germinated 4-day-old Vicia faba bean seedlings. This monomeric enzyme was shown to dephosphorylate phytate at position 4, thereby producing Ins(1,2,3,5,6)P5. The enzyme displays substrate inhibition at phytate concentrations >5 mmol.L-1. Fe2+ and Fe3+ were shown to reduce phytase activity. This effect was attributed to a lowering of phytate concentrations due to appearance of an iron phytate precipitate.
   enzyme: phytase [Triticum aestivum], gene not recorded; evidence: PMID 10879469. Note: A phytase (PHY1) was purified from wheat bran of Triticum aestivum [PMID 10879469]. This enzyme was shown to have a high affinity for phytate and a low sensitivity for inhibition by inorganic phosphate. The stability of PHY1 was assessed at 37?C: the activity after 24, 48 and 72 h was about 50, 25 and 10% of 0-h, respectively. Purified PHY1 was shown in vitro to lead to the conversion of phytate to myo-inositol via Ins(1,2,3,5,6)P5. From this compound, further degradation proceeds via two routes: the main route follows Ins(1,2,5,6)P4, Ins(1,2,6)P3 and Ins(1,2)P2, while the minor route follows Ins(1,2,3,6)P4, Ins(1,2,3)P3 and Ins(1,2)P2. An isozyme of PHY1 was characterized (PHY2) which was described to have the same characteristics as PHY1.
   follows step 5
11. D-myo-inositol (1,2) bisphosphate + H2O => 1D-myo-inositol 1-monophosphate + phosphate (EC 3.1.3)
   no enzyme is linked to this step in the database
   follows step 4
12. H2O + 1D-myo-inositol 1-monophosphate => myo-inositol + phosphate (EC 3.1.3.25)
   enzyme: myo-inositol 1-phosphate monophosphatase [Arabidopsis thaliana], encoded by VTC4 (AT3G02870); evidence: PMID 15550539, 16595667, 19339506. Note: The enzyme was partially purified from Arabidopsis shoots. The enzyme has an absolute dependency on Mg2+. The corresponding gene was identified to be AT3G02870. Mutant plants show a 50% reduction of total ascorbate concentration. Recombinant VTC4 (At3g02870) was shown a multi-functional enzyme. In addition to L-galactose 1-phosphate, both D-myo-inositol 3-phosphate and D-myo-inositol 1-phosphate are also good substrates of the recombinant protein.
   enzyme: myo-inositol 1-phosphate monophosphatase [Arabidopsis thaliana], encoded by HISN7 (AT4G39120); located in chloroplast; evidence: PMID 19339506, 20023146. Note: HISN7/IMPL2 encodes a mulitfunctional enzyme that is involved in histidine biosynthesis. Its ability to dephosphorylate histidinol-phosphaste was demonstrated through functional complementation of a Streptomyces coelicolor hisN mutant. A conserved glycine residue, Gly195, is required for this activity. In addition, loss of this gene caused embryonic lethality in homozygous mutants that could be partially overcome through exogenous supplementation of histidine indicating that no other genes are functionally redundant with HISN7/IMPL2, at least in the developing embryo. Recombinant HISN7/IMPL2 protein has also been shown to accept L-galactose 1-phosphate, D-myo-inositol 3-phosphate and D-myo-inositol 1-phosphate as good substrates for desphosphorylation. However, an in vivo role for HISN7/IMPL2 in myo-inositol and ascorbate metabolism has not yet been demonstrated. Expression studies show that this gene is expressed throughout the plant across multiple developmental stages. The lowest level of expression is reported in the pollen. A similar expression pattern has been observed for other genes in the histidine biosynthetic pathway. In addition, like other participants in the pathway, this enzyme is localized in the chloroplast.
   enzyme: myo-inositol 1-phosphate monophosphatase [Arabidopsis thaliana], encoded by AT1G31190
13. D-myo-inositol (1,2) bisphosphate + H2O => 1D-myo-inositol 2-phosphate + phosphate (EC 3.1.3.62)
   enzyme: phytase [Vigna radiata], gene not recorded. Note: This enzyme isolated from germinated Phaseolus aureus (Mung bean) cotyledons (but inactive in ungerminated seeds) has myo-inositol hexakisphosphate phosphohydrolase (phytase) activity. The purified enzyme was shown to dephosphorylate phytate by liberating the phosphate at position D-6 first, followed by those at position D-5 then D-4 or D-1 and, finally, D-3. The phosphate at position D-2 is stable showing that this enzyme does not lead to the degradation phytate all the way to myo-inositol but stops at Ins(2)P1 instead. The enzyme has a pH optimum of 7.5 with phytate. Sn-3-glycerophosphocholine was shown to have aregulatory role on the enzyme activity; it is promotive below 30 μM and inhibitory at higher concentrations (competitive inhibition with a Ki of 60 μM.
   enzyme: phytase [Lupinus luteus], gene not recorded; evidence: PMID 12405789, 12405788. Note: A phytase was purified from germinated 4-day-old Lupinus albus seedlings. This monomeric enzyme was shown to dephosphorylate phytate at position 4, thereby producing Ins(1,2,3,5,6)P5. Like many phytases, the enzyme displays substrate inhibition at phytate concentrations >8 mmol.L-1. The enzyme has a pH optimum of 5.0. The purified enzyme is stable over a 3.5-7.5 pH-range but is virtually inactive below pH 3.0 and above pH 8.0. Fe2+ and Fe3+ were shown to reduce phytase activity. This effect was attributed to a lowering of phytate concentrations due to appearance of an iron phytate precipitate. The enzyme is not a metalloenzyme.
   enzyme: phytase [Lupinus luteus], gene not recorded; evidence: PMID 12405789, 12405788. Note: A phytase was purified from germinated 4-day-old Lupinus albus seedlings. This monomeric enzyme was shown to dephosphorylate phytate at position 3, thereby producing Ins(1,2,4,5,6)P5. Like many phytases, the enzyme displays substrate inhibition at phytate concentrations >8 mmol.L-1. The enzyme has a pH optimum of 5.0. The purified enzyme is stable over a 3.5-7.5 pH-range but is virtually inactive below pH 3.0 and above pH 8.0. Fe2+ and Fe3+ were shown to reduce phytase activity. This effect was attributed to a lowering of phytate concentrations due to appearance of an iron phytate precipitate. The enzyme is not a metalloenzyme.
   enzyme: phytase [Vicia faba], gene not recorded; evidence: PMID 12405789, 11368582. Note: A phytase was purified from germinated 4-day-old Vicia faba bean seedlings. This monomeric enzyme was shown to dephosphorylate phytate at position 4, thereby producing Ins(1,2,3,5,6)P5. The enzyme displays substrate inhibition at phytate concentrations >5 mmol.L-1. Fe2+ and Fe3+ were shown to reduce phytase activity. This effect was attributed to a lowering of phytate concentrations due to appearance of an iron phytate precipitate.
   enzyme: phytase [Triticum aestivum], gene not recorded; evidence: PMID 10879469. Note: A phytase (PHY1) was purified from wheat bran of Triticum aestivum [PMID 10879469]. This enzyme was shown to have a high affinity for phytate and a low sensitivity for inhibition by inorganic phosphate. The stability of PHY1 was assessed at 37?C: the activity after 24, 48 and 72 h was about 50, 25 and 10% of 0-h, respectively. Purified PHY1 was shown in vitro to lead to the conversion of phytate to myo-inositol via Ins(1,2,3,5,6)P5. From this compound, further degradation proceeds via two routes: the main route follows Ins(1,2,5,6)P4, Ins(1,2,6)P3 and Ins(1,2)P2, while the minor route follows Ins(1,2,3,6)P4, Ins(1,2,3)P3 and Ins(1,2)P2. An isozyme of PHY1 was characterized (PHY2) which was described to have the same characteristics as PHY1.
   follows step 4, 10
14. 1D-myo-inositol 2-phosphate + H2O => myo-inositol + phosphate (EC 3.1.3.25)
   enzyme: phytase [Triticum aestivum], gene not recorded; evidence: PMID 10879469. Note: A phytase (PHY1) was purified from wheat bran of Triticum aestivum [PMID 10879469]. This enzyme was shown to have a high affinity for phytate and a low sensitivity for inhibition by inorganic phosphate. The stability of PHY1 was assessed at 37?C: the activity after 24, 48 and 72 h was about 50, 25 and 10% of 0-h, respectively. Purified PHY1 was shown in vitro to lead to the conversion of phytate to myo-inositol via Ins(1,2,3,5,6)P5. From this compound, further degradation proceeds via two routes: the main route follows Ins(1,2,5,6)P4, Ins(1,2,6)P3 and Ins(1,2)P2, while the minor route follows Ins(1,2,3,6)P4, Ins(1,2,3)P3 and Ins(1,2)P2. An isozyme of PHY1 was characterized (PHY2) which was described to have the same characteristics as PHY1.

Genes (3): VTC4, HISN7, AT1G31190

The pathway described above is: phytate degradation I

Identifier: PWY-4702
Pathway class: Phytate Degradation
Expected taxonomic range: Viridiplantae
References: PMID 11500558, 2829733, 10879469, 12405789, 15700415, 14568069

Summary:
General Information: Phytate (phytic acid) is the most abundant myo-inositol phosphate (hexakisphosphate) in plant cells. Phytate serves as a storage form of myo-inositol, phosphate and mineral nutrients for utilization during seed germination and seedling growth. It is deposited within single-membrane storage organelles referred to as protein bodies and is usually present as mixed complexes with minerals (K+, Mg2+, Ca2+, Fe2+, Zn2+) known as phytin [PMID 11590064, 8744268]. Up to 80% of the total seed phosphorus is stored in phytin [PMID 15700415]. Although phytate is found in large quantities in seeds, it is also present in other plant tissues and organs such as pollen, roots, tuber and turions (for review see [PMID 14568069]). The potential of phytate to form very stable complexes with mineral and proteins confers upon this molecule its notorious antinutritional properties. Humans and monogastric animals lack the hydrolytic phytases in their digestive tract. Therefore, the high concentrations of phytate in food grains and its ability to chelate mineral cations compromise mineral absorption. Undigested phytate in animal waste also contributes to eutrophication and environmental phosphorus pollution [PMID 11590064, 11906835]. The degradation of phytate is achieved by a group of enzymes called phytases which have been mostly studied in microorganisms and plants. Phytases belong to a special class of phosphomonoesterases and are capable of initiating the stepwise release of phosphate from phytate. Phytases are used to reduce the level of phosphate pollution in areas of intensive animal production. Addition of adequate amounts of microbial phytases in animal feed improves the utilization of phosphate from phytate, allowing for a reduction in inorganic phosphate supplementation in the diets for simple-stomached animals. As a result, the fecal phosphate excretion of these animals may be reduced by up to 50%. Finally, phytases can improve the nutritional value of plant-based foods (especially grains) by increasing the availability of the minerals chelated in phytin. This Pathway in Plants: The degradation of phytate into myo-inositol phosphate intermediates and, finally, myo-inositol, is performed by phytases which catalyze the removal of all the phosphate residues of the phytate molecule in a sequential order. Each myo-inositol intermediate is released from the enzyme and may become a substrate for further hydrolysis [PMID 12405789]. To date two main types of phytases have been described: 3-phytases (myo-inositol hexakisphosphate 3-phosphorylase, EC 3.1.3.8) and 4-phytases (myo-inositol hexakisphosphate 6-phosphorylase, EC 3.1.3.26), which lead to the production of Ins(1,2,4,5,6)P5 and Ins(1,2,3,5,6)P5, respectively, from phytate. The main phytate degradation route elucidated in legumes, cereals, Saccharomyces cerevisiae and Pseudomonas, then, goes from the conversion of either of these two compounds to Ins(1,2,5,6)P4, Ins(1,2,6)P3 and Ins(1,2)P2 [PMID 12405789]. A minor route proceeds through the dephosphorylation of Ins(1,2,3,5,6)P5 to Ins(1,2,3,6)P4. This minor branch results from lesser activities from the same enzymes involved in the catalysis of the reaction of the main branch, rather than that of the activity of a different set of enzymes [PMID 12405789, 10879469]. Note on Inositol Phosphates: Inositol phosphates containing the (1,2,3)-trisphosphate cluster are iron-binding antioxidants [PMID 9034232], and Ins(1,2,3,6)P4 has a structure that is moderately effective in opening calcium channels [PMID 9160166, 8141257]. In addition, Ins(1,2,6)P3 has anti-inflammatory and antisecretory properties.
